GntR family transcriptional regulator, glv operon transcriptional regulator
KEGG ortholog K03482
Symbol: yidP

[Functional classification]
  KEGG Orthology (KO) > Brite Hierarchies > Protein families: genetic information processing > Transcription factors
  Transcription factors > Prokaryotic type > Helix-turn-helix > GntR family

[Genes in model organisms]
  Escherichia coli K-12 MG1655: yidP

[Cross-references]
  COG: COG2188
